(4S)-7-Hydroxy-4-isopropenyl-7-methyl-2-oxo-oxepanone
KEGG compound C19084
Also called: (4S)-7-Hydroxy-4-isopropenyl-7-methyloxepan-2-one

Properties:
Formula: C10H16O3
Exact mass: 184.1099
Mol weight: 184.23

Reactions:
(1R,4S)-1-Hydroxy-2-oxolimonene + NADPH + Oxygen + H+ <=> (4S)-7-Hydroxy-4-isopropenyl-7-methyl-2-oxo-oxepanone + NADP+ + H2O (R09390, EC 1.14.13.105)
(4S)-7-Hydroxy-4-isopropenyl-7-methyl-2-oxo-oxepanone <=> (3S)-3-Isopropenyl-6-oxoheptanoate (R09391, EC 1.14.13.105)

Pathways:
Limonene and pinene degradation (map00903)
Microbial metabolism in diverse environments (map01120)

Cross-references:
PubChem: 124489756
